Isopentenyl-ADP (cpd15131) in ModelSEED biochemistry

formula C15H21N5O10P2, charge -2, mass 493.0; SMILES CC(C)=CCNc1ncnc2c1ncn2[C@@H]1O[C@H](COP(=O)([O-])OP(=O)([O-])O)[C@@H](O)[C@H]1O; InChIKey VXMXKDAHJURHEN-SDBHATRESA-L

Synonyms: Isopentenyladenosine-5'-diphosphate; Isopnetenyladenosine-5'-diphosphate; N(6)-(dimethylallyl)adenosine 5'-diphosphate; N(6)-isopentenyladenosine 5'-diphosphate(3-); N-(3-methylbut-2-en-1-yl)-5'-O-[(phosphonatooxy)phosphinato]adenosine; N6-(Dimethylallyl)adenosine 5'-diphosphate; N6-(delta2-isopentenyl)-adenosine 5'-diphosphate; iPDP

KEGG C16426; MetaCyc CPD-4203; ChEBI 73533

Formed in:
- ADP + H+ + DMAPP => PPi + Isopentenyl-ADP (rxn07842, EC 2.5.1.-, 2.5.1.112)
- H2O + Isopentenyl-ATP => Phosphate + H+ + Isopentenyl-ADP (rxn07850)
- Isopentenyl-ATP => Phosphate + Isopentenyl-ADP (rxn30831)
Consumed in:
- H2O + NADPH + Isopentenyl-ADP => NADP + 3 H+ + trans-Zeatin riboside diphosphate (rxn07843)
- H2O + Isopentenyl-ADP => Phosphate + 2 H+ + Isopentenyl-AMP (rxn07851)
- O2 + Reduced flavoprotein + Isopentenyl-ADP <=> H2O + Oxidized flavoprotein + trans-Zeatin riboside diphosphate (rxn15713)
- NADPH + Isopentenyl-ADP => NADP + trans-Zeatin riboside diphosphate (rxn30829)
- Isopentenyl-ADP => Phosphate + Isopentenyl-AMP (rxn30833)
- O2 + Isopentenyl-ADP + Reduced flavin <=> H2O + H+ + Flavin + trans-Zeatin riboside diphosphate (rxn45060)
- NADPH + O2 + H+ + Isopentenyl-ADP => H2O + NADP + trans-Zeatin riboside diphosphate (rxn52515)